SynGO synapse annotation of Slc6a7
GO-CAM causal activity model. Organism: Rattus norvegicus.
Rationale: The proline transporter (PROT) is an integral membrane protein expressed in a subset of excitatory (glutamatergic, asymmetric) synapses in different brain regions. Pre- and postembedding immuno-EM reveals a localization to synaptic vesicles in a subset of glutamatergic terminals (Fig. 4-6). Subcellular fractionation demonstrates that PROT is highly enriched in the purified synaptic vesicle (SV) fraction, similarly to the SV proteins Synaptobrevin-2 and Synaptophysin (Fig.7). Treatment of purified SVs with a mixture of endo- and exoproteases allows the digestion of cytoplasmic domains, indicating that the N- and C-termini of PROT are cytoplasmic (Fig.8). This topology of the PROT protein is 'inverted' with respect to the plasma membrane orientation (See discussion and Fig. 9), indicating shuttling of PROT between SVs and the plasma membrane. Antibodies: Polyclonal rabbit antibody A2 was produced and affinity-purified by Research Genetics (Huntsville, AL) against residues 2-18 from the predicted N terminus of rat PROT (KKLQEAHLRKPVTPDLL). The affinity-purified polyclonal anti- body directed against the C terminus of rat PROT, antibody C597, has been described previously (Velaz-Faircloth et al., 1995). Both antibodies were tested for its specificity by biochemistry using stably PROT expressing HEK cells and transiently expressing HeLa cells (Fig.1). C597 antibody, preabsorbed with the C-terminal antigenic peptide, did not produce any immunoreactivity by immunohistochemistry (Fig.2D).. Experimental description: For electron microscopy, four adult (250-350 gm) male Sprague Daw- ley rats (Hilltop Lab) were anesthetized... Subcellular fractionation: Rat brain synaptic vesicles were purified from isolated nerve terminals...
Gene products: Slc6a7

Annotated activities:
1. activity of Slc6a7 [cell fractionation, electron microscopy, immunodetection assay, qualitative western immunoblotting, wide-field fluorescence microscopy: PMID 9870934]
   occurs in: synaptic vesicle membrane (part of glutamatergic synapse (part of striatum)) [PMID 9870934]
2. activity of Slc6a7 [cell fractionation, electron microscopy, immunodetection assay, qualitative western immunoblotting, wide-field fluorescence microscopy: PMID 9870934]
   occurs in: synaptic vesicle membrane (part of glutamatergic synapse (part of brain)) [PMID 9870934]
3. activity of Slc6a7 [cell fractionation, electron microscopy, immunodetection assay, qualitative western immunoblotting, wide-field fluorescence microscopy: PMID 9870934]
   occurs in: synaptic vesicle membrane (part of Schaffer collateral - CA1 synapse) [PMID 9870934]